A biochemical reaction

Equation:
L-Lysine + Oxygen <=> 5-Aminopentanamide + CO2 + H2O

Compounds:
H2O (C00001, H2O)
Oxygen (C00007, O2)
CO2 (C00011, CO2)
L-Lysine (C00047, C6H14N2O2)
5-Aminopentanamide (C00990, C5H12N2O)

Substrate-product pairs:
L-Lysine / 5-Aminopentanamide (RC00213)

Pathways:
Lysine degradation (map00310)
Metabolic pathways (map01100)
Microbial metabolism in diverse environments (map01120)

Modules:
Lysine degradation, bacteria, L-lysine => glutarate => succinate/acetyl-CoA (M00957)

The reaction described above: L-lysine:oxygen 2-oxidoreductase (decarboxylating)
KEGG reaction R00449

Enzymes:
lysine 2-monooxygenase (EC 1.13.12.2)

Orthologs:
lysine 2-monooxygenase (davB, K00468)

Cross-references:
RHEA: 14604
